Organism: Rattus norvegicus

Ligands in cell-cell communication lists:
Cntn1 (Contactin-1): listed by ConnectomeDB2025; inferred from the human pair; PMID 9049255
Ptn (Pleiotrophin): listed by ConnectomeDB2025; PMID 9660874
Tnc: listed by ConnectomeDB2025; inferred from the human pair; PMID 11313993

Receptor: Ptprb